Creosote
Rattus norvegicus, Comparative Toxicogenomics Database, MeSH D003407

Creosote results in decreased activity of protein:
- Cat, Gsr (PMID 25044495)

Interactions in context:
- Plant Extracts inhibits the reaction [Creosote results in decreased activity of CAT protein] (PMID 25044495)
- Plant Extracts inhibits the reaction [Creosote results in decreased activity of GSR protein] (PMID 25044495)

Effects on cell and tissue processes:
- Creosote results in decreased alkaline phosphatase activity, in Liver (PMID 25044495)
- Plant Extracts inhibits the reaction [Creosote results in decreased alkaline phosphatase activity], in Liver (PMID 25044495)
- Creosote results in increased cellular lipid catabolic process, in Liver (PMID 25044495)
- Plant Extracts inhibits the reaction [Creosote results in increased cellular lipid catabolic process], in Liver (PMID 25044495)
- Creosote results in decreased glutathione biosynthetic process, in Liver (PMID 25044495)
- Plant Extracts inhibits the reaction [Creosote results in decreased glutathione biosynthetic process], in Liver (PMID 25044495)
- Creosote results in decreased glutathione peroxidase activity, in Liver (PMID 25044495)
- Plant Extracts inhibits the reaction [Creosote results in decreased glutathione peroxidase activity], in Liver (PMID 25044495)
- Creosote results in decreased glutathione transferase activity, in Liver (PMID 25044495)
- Plant Extracts inhibits the reaction [Creosote results in decreased glutathione transferase activity], in Liver (PMID 25044495)
- Creosote results in increased lactate dehydrogenase activity, in Liver (PMID 25044495)
- Plant Extracts inhibits the reaction [Creosote results in increased lactate dehydrogenase activity], in Liver (PMID 25044495)
- Creosote results in decreased L-alanine:2-oxoglutarate aminotransferase activity, in Liver (PMID 25044495)
- Plant Extracts inhibits the reaction [Creosote results in decreased L-alanine:2-oxoglutarate aminotransferase activity], in Liver (PMID 25044495)
- Creosote results in decreased L-aspartate:2-oxoglutarate aminotransferase activity, in Liver (PMID 25044495)
- Plant Extracts inhibits the reaction [Creosote results in decreased L-aspartate:2-oxoglutarate aminotransferase activity], in Liver (PMID 25044495)
- Creosote results in decreased superoxide dismutase activity, in Liver (PMID 25044495)
- Plant Extracts inhibits the reaction [Creosote results in decreased superoxide dismutase activity], in Liver (PMID 25044495)
